L-tyrosine,tetrahydrobiopterin:oxygen oxidoreductase(3-hydroxylating)
KEGG reaction R07212

Equation:
L-Tyrosine + Tetrahydrobiopterin + Oxygen <=> 3,4-Dihydroxy-L-phenylalanine + 4a-Hydroxytetrahydrobiopterin

Compounds:
  Oxygen (C00007, O2)
  L-Tyrosine (C00082, C9H11NO3)
  Tetrahydrobiopterin (C00272, C9H15N5O3)
  3,4-Dihydroxy-L-phenylalanine (C00355, C9H11NO4)
  4a-Hydroxytetrahydrobiopterin (C15522, C9H15N5O4)

Substrate-product pairs:
  L-Tyrosine / 3,4-Dihydroxy-L-phenylalanine (RC00046)

Pathways:
  Folate biosynthesis (map00790)
  Isoquinoline alkaloid biosynthesis (map00950)
  Metabolic pathways (map01100)
  Biosynthesis of secondary metabolites (map01110)

Enzymes:
  tyrosine 3-monooxygenase (EC 1.14.16.2)

Orthologs:
  tyrosine 3-monooxygenase (TH, K00501): human TH

Cross-references:
  RHEA: 18204
